Possible Homo sapiens genes, matched automatically to the figure's text: CD34, CDH5, CCR3, STAT3, DKK1, FZD2
Possible Mus musculus genes, matched automatically to the figure's text: Cd34, Cdh5, Ccr3, Stat3, Dkk1, Fzd2

Caption: Angiogenic and vasculogenic mimicry promotion by CSCs is mainly triggered by VEGF among several types of cancer. There are different signaling pathways acting in order to promote and sustain neovascularization. 1. Angiogenesis promotion is leaded by TGFβ/ALK5 via VEGF expression in CSCs. 2. Wnt/β-catenin is activated by the interaction of VEGF-A/NRP-1 promoting tube formation. 3. CSCs are able to release VGEF-A by exosomes which in turn stimulates angiogenesis by miR-21/VEGF/VEGFR2 activation. 4. Notch signaling conserves stemness and vasculogenic markers in glioblastoma. 5. VEGFR2 through AKT/mTOR signaling pathway regulates transdifferentiation from poorly differentiated CRC cells into highly expressing CD31, CD34, and VE-cadherin ECs. 6. NF-κB/STAT3 pathway promotes tubule formation and angiogenesis on cancer stem-like cells via CCL5-CCR1/CCR3/CCR5. 7. VM can be influenced by DKK1 by EMT and CSCs behavior. 8. While FZD2 receptor can drive to EMT, thus enhancing stemness properties and VM capabilities.
Paper: Cancer Stem Cells and Its Role in Angiogenesis and Vasculogenic Mimicry in Gastrointestinal Cancers. Erik Lizárraga-Verdugo, et al. Front Oncol. 2020;10:413. PMC7136521, F1
Pathway figure: Angiogenic and vasculogenic mimicry promotion by CSCs is mainly triggered by VEGF among several types of cancer
